C1y-C2b:O2a+O7x+*-*+*+C2b:C2x-C2b; C2b-C2b:O2a+*-*+C2b:C2c-C2c; C7x-C2b:O6a+O7x+*-*+*+C2b:C2y-C2c
KEGG reaction class RC03187 (atom-type changes at the reaction centre, the different atoms and the matched atoms)

## Substrate-product pairs
  9-cis-10'-Apo-beta-carotenal / Carlactone

## Reactions
  9-cis-10'-Apo-beta-carotenal + 2 Oxygen <=> Carlactone + (2E,4E,6E)-7-Hydroxy-4-methylhepta-2,4,6-trienal (R10558)

## Pathways
  Carotenoid biosynthesis (rn00906)
  Biosynthesis of secondary metabolites (rn01110)

## Orthologs
  carlactone synthase / all-trans-10'-apo-beta-carotenal 13,14-cleaving dioxygenase [EC:1.13.11.69 1.13.11.70] (K17913)
